Organism: Malacoplasma penetrans (strain HF-2) (Mycoplasma penetrans)

Sub-pathway: L-seryl-tRNA(Sec) from L-serine and tRNA(Sec)
Step 1 of 1: Serine--tRNA ligase, gene serS (MYPE4060), UniProt Q8EW01, EC 6.1.1.11
  tRNA(Ser) + L-serine + ATP = L-seryl-tRNA(Ser) + AMP + diphosphate + H(+) [RHEA:12292]
  tRNA(Sec) + L-serine + ATP = L-seryl-tRNA(Sec) + AMP + diphosphate + H(+) [RHEA:42580]
  Location: Cytoplasm
  Evidence for the pathway: by sequence model

Pathway: selenocysteinyl-tRNA(Sec) biosynthesis (aminoacyl-trna biosynthesis) in Malacoplasma penetrans (strain HF-2) (Mycoplasma penetrans).
